MNXR150188: R08225

Reaction: Succinic aldehyde (MNXM12965) + 5-FU (MNXM1368742) + Oxidized flavoprotein (MNXM729105) + H2O (WATER) = Reduced flavoprotein (MNXM728241) + O2 (MNXM735438) + Tegafur (MNXM9133)
Not balanced or not checked.
Compounds:
- Succinic aldehyde (MNXM12965; chebi:80762), C4H6O2, charge 0, SMILES O=CCCC=O
- 5-FU (MNXM1368742; seedM:cpd04810), C4H3FN2O2, charge 0, SMILES O=C1N=CC(F)C(=O)N1
- Oxidized flavoprotein (MNXM729105; seedM:cpd12264)
- H2O (WATER; mnx:WATER), H2O, charge 0, SMILES [H]O[H]
- Reduced flavoprotein (MNXM728241; seedM:cpd12238)
- O2 (MNXM735438; chebi:15379), O2, charge 0, SMILES O=O
- Tegafur (MNXM9133; chebi:32188), C8H9FN2O3, charge 0, SMILES O=C1NC(=O)N(C2CCCO2)C=C1F
EC numbers: 1.14.14.1 (unspecific monooxygenase)

The same reaction in each source database:
- ModelSEED rxn12024 (R08225): O2 + Tegafur + Reduced flavoprotein = H2O + 5-FU + Oxidized flavoprotein + Succindialdehyde
